alvimopan
Homo sapiens, Comparative Toxicogenomics Database, MeSH C419502

Alvimopan binds to protein:
- OPRM1 (PMID 17340127)

Alvimopan metabolite binds to protein:
- OPRM1 (PMID 17340127)

Interactions in context:
- alvimopan binds to and results in decreased activity of OPRM1 protein (PMID 18313920)
